RhaR regulon
Oceanicola granulosus HTCC2516, RegPrecise 3

Biological process: Rhamnose utilization
Effector: Rhamnose
Regulator family: DeoR
Regulog: RhaR - Rhodobacterales
Regulator type: Transcription factor
Regulation mode: repressor
Size: 9 genes in 2 operons
Method: comparative genomics reconstruction; positions are relative to the first gene's start codon

Regulated operons:
Operon rhaEW-rhaI
  Sites: TCAATCA-(3)-TCGATCA at -150 (score 6.4); TCGATCA-(3)-TCAATCA at -140 (score 6.4)
  rhaEW (OG2516_12151): Rhamnulose-1-phosphate aldolase (EC 4.1.2.19) / Lactaldehyde dehydrogenase (EC 1.2.1.22)
  rhaI (OG2516_12146): L-rhamnose isomerase (EC 5.3.1.14)
Operon rhaR-rhaF-rhaG-rhaH-rhaJ-rhaM-rhaK
  Sites: TCGAGCG-(3)-TCGCTCA at -137 (score 4.9); TCAATCA-(3)-TCGCTCA at -116 (score 5.5); ATGATTG-(3)-ATGATCG at -74 (score 6.7); ATGATCG-(3)-ATGATTG at -64 (score 6.7)
  rhaR (OG2516_12156): Predicted transcriptional regulator for rhamnose utilization, DeoR familyprotein
  rhaF (OG2516_12161): L-rhamnose ABC transporter, periplasmic rhamnose-binding protein
  rhaG (OG2516_12166): L-rhamnose ABC transporter, duplicated ATP-binding component
  rhaH (OG2516_12171): L-rhamnose ABC transporter, permease component 1
  rhaJ (OG2516_12176): L-rhamnose ABC transporter, permease component 2
  rhaM (OG2516_12181): L-rhamnose mutarotase
  rhaK (OG2516_12186): putative rhamnulokinase
